# Lophophorine
KEGG compound C09573

Properties
Formula: C13H17NO3
Exact mass: 235.1208
Mol weight: 235.28

Classification
Phytochemical compounds > Alkaloids > Alkaloids derived from tyrosine > Isoquinoline alkaloids

Cross-references
CAS: 17627-78-0
PubChem: 11764
KNApSAcK: C00001881
NIKKAJI: J9.104I
